Pathway figure: Microbiota-Host-Irinotecan Axis: A New Insight Toward Irinotecan Chemotherapy
Paper: Microbiota-Host-Irinotecan Axis: A New Insight Toward Irinotecan Chemotherapy. Bei Yue, et al. Front Cell Infect Microbiol. 2021;11:710945. PMC8553258, F2

Caption: Effects of microbiota on the trend of CPT11 chemotherapy efficacy and toxicity. Schematic presents the dualism’s functional role of microbiota in CPT11 chemotherapy. Lactobacillus spp, bifidobacterium spp, oncolytic viruses, and azide-modified phages can cooperate with CPT11, respectively, and exert immune activation, synergetic anti-proliferative and pro-apoptosis effect on tumor. That eventually enhances the anti-tumor efficacy on tumor. However, some microbes, such as Escherichia-shigella, Parasutterella, Streptococcus, Lactococcus, Staphylococcus and Clostridium difficile elicit a series of inflammation response by activating NF-κB pathway after infection of macrophages and epithelial cells, which aggravate the toxic reactions induced by CPT11, and impair chemotherapeutic outcome.
